a 3-acyl-sn-glycerol + a 1,2-diacyl-sn-glycero-3-phosphocholine = a 1,3-diacyl-sn-glycerol + a 2-acyl-sn-glycero-3-phosphocholine
Rhea reaction RHEA:78035

Left side:
- a 3-acyl-sn-glycerol [3-acyl-sn-glycerol]: CHEBI:64760; formula C4H7O4R, charge 0; SMILES *C(=O)OC[C@H](O)CO
- a 1,2-diacyl-sn-glycero-3-phosphocholine [1,2-diacyl-sn-glycero-3-phosphocholine]: CHEBI:57643; formula C10H18NO8PR2, charge 0; SMILES [1*]C(=O)OC[C@H](COP(=O)([O-])OCC[N+](C)(C)C)OC([2*])=O
Right side:
- a 1,3-diacyl-sn-glycerol [1,3-diacyl-sn-glycerol]: CHEBI:77272; formula C5H6O5R2, charge 0; SMILES [1*]C(=O)OC[C@@H](O)COC([2*])=O
- a 2-acyl-sn-glycero-3-phosphocholine [2-acyl-sn-glycero-3-phosphocholine]: CHEBI:57875; formula C9H19NO7PR, charge 0; SMILES [1*]C(=O)O[C@H](CO)COP(=O)([O-])OCC[N+](C)(C)C
Reaction SMILES (left to right): *C(=O)OC[C@H](O)CO.[1*]C(=O)OC[C@]([H])(COP(=O)([O-])OCC[N+](C)(C)C)OC([2*])=O>>[1*]C(=O)OC[C@@H](O)COC([2*])=O.[1*]C(=O)O[C@H](CO)COP(=O)([O-])OCC[N+](C)(C)C
Status: preliminary, chemically balanced.
Specific form of: a 3-acyl-sn-glycerol + a 1,2-diacyl-sn-glycero-3-phosphocholine = a monoacyl-sn-glycero-3-phosphocholine + a 1,3-diacyl-sn-glycerol (RHEA:44468)
General form of 1 reaction(s):
- 3-hexadecanoyl-sn-glycerol + 1,2-di-(9Z-octadecenoyl)-sn-glycero-3-phosphocholine = 1-(9Z)-octadecenoyl-3-hexadecanoyl-sn-glycerol + 2-(9Z-octadecenoyl)-sn-glycero-3-phosphocholine (RHEA:77731)

Literature: PMID:17626977
